Chorismate biosynthesis in Hamiltonella defensa subsp. Acyrthosiphon pisum (strain 5AT)

Class: Metabolic intermediate biosynthesis

Sub-pathway: chorismate from D-erythrose 4-phosphate and phosphoenolpyruvate
Step 2 of 7: 3-dehydroquinate synthase, gene aroB (HDEF_1640), UniProt C4K6Q9, EC 4.2.3.4
  7-phospho-2-dehydro-3-deoxy-D-arabino-heptonate = 3-dehydroquinate + phosphate [RHEA:21968]
  Cofactors: Co(2+), Zn(2+), NAD(+)
  Location: Cytoplasm
  Evidence for the pathway: by sequence model
Step 5 of 7: Shikimate kinase 1, gene aroK (HDEF_1641), UniProt C4K6R0, EC 2.7.1.71
  shikimate + ATP = 3-phosphoshikimate + ADP + H(+) [RHEA:13121]
  Cofactors: Mg(2+)
  Location: Cytoplasm
  Function: Catalyzes the specific phosphorylation of the 3-hydroxyl group of shikimic acid using ATP as a cosubstrate.
  Evidence for the pathway: by sequence model
Step 6 of 7: 3-phosphoshikimate 1-carboxyvinyltransferase, gene aroA (HDEF_0694), UniProt C4K4D4, EC 2.5.1.19
  3-phosphoshikimate + phosphoenolpyruvate => 5-O-(1-carboxyvinyl)-3-phosphoshikimate + phosphate [RHEA:21256]
  Location: Cytoplasm
  Evidence for the pathway: by sequence model
Step 7 of 7: Chorismate synthase, gene aroC (HDEF_0459), UniProt C4K3S0, EC 4.2.3.5
  5-O-(1-carboxyvinyl)-3-phosphoshikimate = chorismate + phosphate [RHEA:21020]
  Cofactors: FMNH2
  Evidence for the pathway: by sequence model
